Pathway figure: Proposed model for the regulation of phenazine biosynthesis by the Gac-Rsm system in Pseudomonas chlororaphis strain 30-84
Paper: Roles of the Gac-Rsm pathway in the regulation of phenazine biosynthesis in Pseudomonas chlororaphis 30-84. Dongping Wang, et al. Microbiologyopen. 2013 Jun;2(3):505-524. PMC3684763, F7

Caption: Proposed model for the regulation of phenazine biosynthesis by the Gac-Rsm system in Pseudomonas chlororaphis strain 30-84. The model shows the presumed position of the GacS/GacA system in relation to other known regulators of phenazine production. GacS is a transmembrane protein according to in silico predictions based on amino acid sequences. Amino acids H (histidine) and D (aspartate) involved in phosphorylation are indicated. The shaded area of GacA indicates the DNA-binding domain. Solid arrows and blunt lines point to genes (or processes) that are positively or negatively affected, respectively. Dashed arrows or lines indicate unknown or as yet uncharacterized regulatory pathways. GacA positively controls the expression of rsmX, rsmY, and rsmZ, which in turn activates phenazine production by titrating the translation suppressor RsmE. Although the transcript abundance of rsmA was 2.2-fold higher in the gacA mutant compared with WT 30-84, RsmA does not appear to play a role in the regulation of phenazines under the experimental conditions tested here. A functional GacA is also required for increased expression of other phenazine regulatory genes, including rpoS, pip, and phzR/phzI. HK, histidine kinase; RR, response regulator; P, phosphoryl group.
